2-aminoethoxydiphenyl borate
Bos taurus, Comparative Toxicogenomics Database, MeSH C109986

Interactions in context:
- [2-aminoethoxydiphenyl borate results in decreased activity of ITPR1 protein] which affects the susceptibility to Diamide (PMID 21148766)
